CORIN: pathway-derived functional interactions
Reactome functional interaction network. Organism: Homo sapiens.

- CORIN acts on [catalysis] NPPA.